Category: ecm
Organism: Homo sapiens
Source: Cellinker, functional category of intercellular communication

Members (66):
- AGRN, BGN, CALR, CNIH1, COL10A1, COL14A1, COL18A1, COL1A1, COL1A2, COL2A1, COL3A1, COL4A1, COL4A2, COL4A3, COL4A4, COL4A5, COL4A6, COL5A1, COL5A2, COL5A3, COL8A1, COL8A2, COL9A1, COL9A2, COL9A3, COLQ, COMP, CTHRC1, EFEMP1, EFEMP2, F3, FN1, HAS1, HSPG2, KRTAP4-12, LAMA1, LAMA2, LAMA3, LAMA4, LAMA5, LAMB1, LAMC2, LGALS1, MATN1, MEPE, MFAP2, MFAP5, MMP13, MMP2, MMP7
- MMP9, MYOC, NID1, NID2, NKD2, RELN, TFPI, THBS1, THBS2, THBS3, THBS4, TNC, TNR, VCAN, VTN, ZP3